A drug

Properties
- Formula: C15H15N3O. C3H6O3. H2O
- Exact mass: 361.1638
- Mol weight: 361.39

Efficacy
- Antiseptic, Disinfectant

Name of this drug: Acrinol hydrate (JP19)
KEGG drug D01248
Also called: Ethacridine lactate; Antidiar 200 (TN)

Classification
- Anatomical Therapeutic Chemical (ATC) classification > B BLOOD AND BLOOD FORMING ORGANS > B05 BLOOD SUBSTITUTES AND PERFUSION SOLUTIONS > B05C IRRIGATING SOLUTIONS > B05CA Antiinfectives > B05CA08 Ethacridine lactate
- Anatomical Therapeutic Chemical (ATC) classification > D DERMATOLOGICALS > D08 ANTISEPTICS AND DISINFECTANTS > D08A ANTISEPTICS AND DISINFECTANTS > D08AA Acridine derivatives > D08AA01 Ethacridine lactate
- Classification of Japanese OTC drugs > Agents for integumentary system > 54 Disinfectants (incl. special bandages)
- Classification of Japanese OTC drugs > Agents for integumentary system > 56 Purulent skin remedies
- Classification of Japanese OTC drugs > Agents for integumentary system > 57 Analgesic, antipruritic, astringent, and anti-inflammatory remedies (incl. gel patches)
- Risk category of Japanese OTC drugs > Second-class OTC drugs > Inorganic and organic chemicals > Acrinol hydrate
- Risk category of Japanese OTC drugs > Third-class OTC drugs > Inorganic and organic chemicals > Acrinol hydrate
- Drugs listed in the Japanese Pharmacopoeia > Chemicals

Comment
- Acridine derivative
- Component of Acrinol and zinc oxide oil
- ATC code: B05CA08 D08AA01
- Chemical structure group: DG00186

Cross-references
- CAS: 6402-23-9
- PubChem: 7848311
- LigandBox: D01248
- J-GLOBAL: J237.300I
